Caption: Heatmaps of DEGs expression related to gibberellin in biosynthesis and regulatory pathway. Average expression was applied for multi-copy gene.
Paper: Transcriptome Analysis Reveals the Role of GA3 in Regulating the Asynchronism of Floral Bud Differentiation and Development in Heterodichogamous Cyclocarya paliurus (Batal.) Iljinskaja. Yinquan Qu, et al. Int J Mol Sci. 2022 Jun;23(12):6763. PMC9224186, F4
Pathway figure: Transcriptome Analysis Reveals the Role of GA3 in Regulating the Asynchronism of Floral Bud Differentiation and Development in Heterodichogamous Cyclocarya paliurus (Batal.) Iljinskaja
